A KEGG ortholog group

Pathways
- Type I polyketide structures (map01052)

Functional classification
- KEGG Orthology (KO) > Brite Hierarchies > Protein families: metabolism > Polyketide biosynthesis proteins
- Polyketide biosynthesis proteins > Polyketide synthase (PKS) > Modular type I PKS > cis-AT PKS > Immunomycin PKS

Name of this ortholog: polyketide synthase FkbA
KEGG ortholog K16377
Symbol: fkbA

References
- Wu K et al. The FK520 gene cluster of Streptomyces hygroscopicus var. ascomyceticus (ATCC 14891) contains genes for biosynthesis of unusual polyketide extender units. Gene 251:81-90 (2000) doi:10.1016/S0378-1119(00)00171-2
- Motamedi H and Shafiee A. The biosynthetic gene cluster for the macrolactone ring of the immunosuppressant FK506. Eur J Biochem 256:528-34 (1998) PMID:9780228
- Motamedi H et al. Structural organization of a multifunctional polyketide synthase involved in the biosynthesis of the macrolide immunosuppressant FK506. Eur J Biochem 244:74-80 (1997) PMID:9063448
- Mo S et al. Biosynthesis of the allylmalonyl-CoA extender unit for the FK506 polyketide synthase proceeds through a dedicated polyketide synthase and facilitates the mutasynthesis of analogues. J Am Chem Soc 133:976-85 (2011) doi:10.1021/ja108399b
